RHEA:80103: 2,4,6-trinitrotoluene + 2 NADPH + 2 H(+) = 4-hydroxylamino-2,6-dinitrotoluene + 2 NADP(+) + H2O

Left side:
- 2,4,6-trinitrotoluene: CHEBI:46053; formula C7H5N3O6, charge 0; SMILES Cc1c([N+](=O)[O-])cc([N+](=O)[O-])cc1[N+](=O)[O-]
- 2 x NADPH [NADPH(4−)]: CHEBI:57783; formula C21H26N7O17P3, charge -4; SMILES NC(=O)C1=CN([C@@H]2O[C@H](COP(=O)([O-])OP(=O)([O-])OC[C@H]3O[C@@H](n4cnc5c(N)ncnc54)[C@H](OP(=O)([O-])[O-])[C@@H]3O)[C@@H](O)[C@H]2O)C=CC1
- 2 x H(+) [hydron]: CHEBI:15378; formula H, charge 1; SMILES [H+]
Right side:
- 4-hydroxylamino-2,6-dinitrotoluene: CHEBI:20408; formula C7H7N3O5, charge 0; SMILES Cc1c([N+](=O)[O-])cc(NO)cc1[N+](=O)[O-]
- H2O [water]: CHEBI:15377; formula H2O, charge 0; SMILES O
- 2 x NADP(+) [NADP(3−)]: CHEBI:58349; formula C21H25N7O17P3, charge -3; SMILES NC(=O)c1ccc[n+]([C@@H]2O[C@H](COP(=O)([O-])OP(=O)([O-])OC[C@H]3O[C@@H](n4cnc5c(N)ncnc54)[C@H](OP(=O)([O-])[O-])[C@@H]3O)[C@@H](O)[C@H]2O)c1
Reaction SMILES (left to right): CC1=C([N+](=O)[O-])C=C([N+](=O)[O-])C=C1[N+](=O)[O-].NC(=O)C1=CN([C@@H]2O[C@H](COP(=O)([O-])OP(=O)([O-])OC[C@H]3O[C@@H](N4C=NC5=C4N=CN=C5N)[C@H](OP(=O)([O-])[O-])[C@@H]3O)[C@@H](O)[C@H]2O)C=CC1.NC(=O)C1=CN([C@@H]2O[C@H](COP(=O)([O-])OP(=O)([O-])OC[C@H]3O[C@@H](N4C=NC5=C4N=CN=C5N)[C@H](OP(=O)([O-])[O-])[C@@H]3O)[C@@H](O)[C@H]2O)C=CC1.[H+].[H+]>>CC1=C([N+](=O)[O-])C=C(NO)C=C1[N+](=O)[O-].NC(=O)C1=CC=C[N+]([C@@H]2O[C@H](COP(=O)([O-])OP(=O)([O-])OC[C@H]3O[C@@H](N4C=NC5=C4N=CN=C5N)[C@H](OP(=O)([O-])[O-])[C@@H]3O)[C@@H](O)[C@H]2O)=C1.NC(=O)C1=CC=C[N+]([C@@H]2O[C@H](COP(=O)([O-])OP(=O)([O-])OC[C@H]3O[C@@H](N4C=NC5=C4N=CN=C5N)[C@H](OP(=O)([O-])[O-])[C@@H]3O)[C@@H](O)[C@H]2O)=C1.[H]O[H]
Status: approved, chemically balanced.
Cross-references: MetaCyc RXN1G01-60; KEGG R08014

Literature: PMID:16535610, PMID:16011758, PMID:11055918
